Organism: Mus musculus

Ligands in cell-cell communication lists:
- Il18 (Interleukin-18): listed by Baccin 2020, Cain 2020, LIANA mouse consensus, NicheNet v1, Skelly 2018; Interleukin; secreted ligand; curators' verdict: not expressed; PMID 9325300
- Il1f10 (Interleukin-1 family member 10): listed by ConnectomeDB2025, LIANA mouse consensus; inferred from the human pair; PMID 26892022
- Ptprd (Receptor-type tyrosine-protein phosphatase delta): listed by ConnectomeDB2025; PMID 21926414, 25908590

Receptor: Il1rapl1
Protein name: Interleukin-1 receptor accessory protein-like 1